Hemibrevetoxin B
KEGG compound C20016

Properties
  Formula: C28H42O7
  Exact mass: 490.2931
  Mol weight: 490.63

Classification
  Natural toxins > Marine biotoxins > Neurotoxic Shellfish Poison; NSP > Cyclic polyethers

Cross-references
  CAS: 122271-91-4
  PubChem: 135626482
  ChEBI: 176945
